A lipid-related gene of Homo sapiens (LIPID MAPS Proteome Database).

EC Number: 2.7.8.15
Summary: The protein encoded by this gene is an enzyme that catalyzes the first step in the dolichol-linked oligosaccharide pathway for glycoprotein biosynthesis. This enzyme belongs to the glycosyltransferase family 4. This protein is an integral membrane protein of the endoplasmic reticulum. The congenital disorder of glycosylation type Ij is caused by mutation in the gene encoding this enzyme. [provided by RefSeq, Jul 2008]
Catalytic Activity: UDP-N-acetyl-D-glucosamine + dolichyl phosphate = UMP + N-acetyl-D-glucosaminyl-diphosphodolichol.
Disease: Congenital disorder of glycosylation 1J (CDG1J) [MIM
Disease: Myasthenic syndrome, congenital, with tubular aggregates, 2 (CMSTA2) [MIM
Function: Catalyzes the initial step in the synthesis of dolichol- P-P-oligosaccharides.
Pathway: Protein modification; protein glycosylation.
Similarity: Belongs to the glycosyltransferase 4 family.
Subcellular Location: Endoplasmic reticulum membrane; Multi-pass membrane protein.
KEGG pathways: Metabolic pathways; N-Glycan biosynthesis
GO function: phospho-N-acetylmuramoyl-pentapeptide-transferase activity (IEA); transferase activity, transferring glycosyl groups (IEA); UDP-N-acetylglucosamine-dolichyl-phosphate N-acetylglucosaminephosphotransferase activity (IDA)
GO process: cellular protein metabolic process (TAS); dolichol biosynthetic process (IDA); dolichol-linked oligosaccharide biosynthetic process (TAS); post-translational protein modification (TAS); protein N-linked glycosylation (IMP); protein N-linked glycosylation via asparagine (TAS); protein oligomerization (ISS); UDP-N-acetylglucosamine metabolic process (IEA)
GO component: endoplasmic reticulum membrane (ISS); integral component of endoplasmic reticulum membrane (ISS); integral component of membrane (ISS); intracellular membrane-bounded organelle (IDA); membrane (IDA)
Domains: Glycosyl transferase, family 4

This is DPAGT1, dolichyl-phosphate (UDP-N-acetylglucosamine) N-acetylglucosaminephosphotransferase 1 (GlcNAc-1-P transferase) (Homo sapiens).